MNXR123909: acyl-CoA hydrolase

Reaction: CoA + a 2,3,4-saturated fatty acid = a 2,3,4-saturated fatty acyl CoA + H2O
Not balanced or not checked.
Compounds:
- CoA (MNXM727276; chebi:57287), C21H32N7O16P3S, charge -4, SMILES CC(C)(COP(=O)([O-])OP(=O)([O-])OC[C@H]1O[C@@H](N2C=NC3=C2N=CN=C3N)[C@H](O)[C@@H]1OP(=O)([O-])[O-])[C@@H](O)C(=O)NCCC(=O)NCCS
- a 2,3,4-saturated fatty acid (MNXM89698; chebi:71627), C4H6O2*, charge -1, SMILES [*]CCCC(=O)[O-]
- a 2,3,4-saturated fatty acyl CoA (MNXM728069; chebi:71626), C25H37N7O17P3S*, charge -4, SMILES [*]CCCC(=O)SCCNC(=O)CCNC(=O)[C@H](O)C(C)(C)COP(=O)([O-])OP(=O)([O-])OC[C@H]1O[C@@H](N2C=NC3=C2N=CN=C3N)[C@H](O)[C@@H]1OP(=O)([O-])[O-]
- H2O (WATER; mnx:WATER), H2O, charge 0, SMILES [H]O[H]
EC numbers: 3.1.2.20 (acyl-CoA hydrolase)

The same reaction in each source database:
- MetaCyc THIOESTER-RXN: a 2,3,4-saturated fatty acyl CoA + H2O => a 2,3,4-saturated fatty acid + coenzyme A + H+
